CAMK4 (calcium/calmodulin-dependent protein kinase IV)
Signalling relations curated in SPIKE. Organism: Homo sapiens.

- Interacts with: RELA (IP) [PMID 16189514]